Pathway: L-lysine biosynthesis via DAP pathway
Organism: Natranaerobius thermophilus (strain ATCC BAA-1301 / DSM 18059 / JW/NM-WN-LF)

Class: Amino-acid biosynthesis

Sub-pathway: (S)-tetrahydrodipicolinate from L-aspartate
Step 3 of 4: 4-hydroxy-tetrahydrodipicolinate synthase, gene dapA (Nther_1459), UniProt B2A3B2, EC 4.3.3.7
  L-aspartate 4-semialdehyde + pyruvate = (2S,4S)-4-hydroxy-2,3,4,5-tetrahydrodipicolinate + H2O + H(+) [RHEA:34171]
  Location: Cytoplasm
  Function: Catalyzes the condensation of (S)-aspartate-beta-semialdehyde [(S)-ASA] and pyruvate to 4-hydroxy-tetrahydrodipicolinate (HTPA).
  Evidence for the pathway: by sequence model

Sub-pathway: LL-2,6-diaminopimelate from (S)-tetrahydrodipicolinate (aminotransferase route)
Step 1 of 1: LL-diaminopimelate aminotransferase, gene dapL (Nther_1272), UniProt B2A250, EC 2.6.1.83
  (2S,6S)-2,6-diaminopimelate + 2-oxoglutarate = (S)-2,3,4,5-tetrahydrodipicolinate + L-glutamate + H2O + H(+) [RHEA:23988]
  Cofactors: pyridoxal 5'-phosphate
  Evidence for the pathway: by sequence model

Sub-pathway: DL-2,6-diaminopimelate from LL-2,6-diaminopimelate
Step 1 of 1: Diaminopimelate epimerase, gene dapF (Nther_1913), UniProt B2A663, EC 5.1.1.7
  (2S,6S)-2,6-diaminopimelate = meso-2,6-diaminopimelate [RHEA:15393]
  Location: Cytoplasm
  Function: Catalyzes the stereoinversion of LL-2,6-diaminopimelate (L,L-DAP) to meso-diaminopimelate (meso-DAP), a precursor of L-lysine and an essential component of the bacterial peptidoglycan.
  Evidence for the pathway: by sequence model
